Isopentenyl diphosphate biosynthesis via DXP pathway in Burkholderia lata (strain ATCC 17760 / DSM 23089 / LMG 22485 / NCIMB 9086 / R18194 / 383)

Class: Isoprenoid biosynthesis

Sub-pathway: isopentenyl diphosphate from 1-deoxy-D-xylulose 5-phosphate
Step 1 of 6: 1-deoxy-D-xylulose 5-phosphate reductoisomerase, gene dxr (Bcep18194_A5323), UniProt Q39F49, EC 1.1.1.267
  1-deoxy-D-xylulose 5-phosphate + NADPH + H(+) => 2-C-methyl-D-erythritol 4-phosphate + NADP(+) [RHEA:13717]
  Cofactors: Mg(2+), Mn(2+)
  Function: Catalyzes the NADPH-dependent rearrangement and reduction of 1-deoxy-D-xylulose-5-phosphate (DXP) to 2-C-methyl-D-erythritol 4-phosphate (MEP).
  Evidence for the pathway: by sequence model
Step 2 of 6: 2-C-methyl-D-erythritol 4-phosphate cytidylyltransferase, gene ispD (Bcep18194_A5254), UniProt Q39FB8, EC 2.7.7.60
  2-C-methyl-D-erythritol 4-phosphate + CTP + H(+) = 4-CDP-2-C-methyl-D-erythritol + diphosphate [RHEA:13429]
  Function: Catalyzes the formation of 4-diphosphocytidyl-2-C-methyl-D-erythritol from CTP and 2-C-methyl-D-erythritol 4-phosphate (MEP).
  Evidence for the pathway: by sequence model
Step 3 of 6: 4-diphosphocytidyl-2-C-methyl-D-erythritol kinase, gene ispE (Bcep18194_A6131), UniProt Q39CU1, EC 2.7.1.148
  4-CDP-2-C-methyl-D-erythritol + ATP = 4-CDP-2-C-methyl-D-erythritol 2-phosphate + ADP + H(+) [RHEA:18437]
  Evidence for the pathway: by sequence model
Step 4 of 6: 2-C-methyl-D-erythritol 2,4-cyclodiphosphate synthase, gene ispF (Bcep18194_A5253), UniProt Q39FB9, EC 4.6.1.12
  4-CDP-2-C-methyl-D-erythritol 2-phosphate = 2-C-methyl-D-erythritol 2,4-cyclic diphosphate + CMP [RHEA:23864]
  Cofactors: a divalent metal cation
  Evidence for the pathway: by sequence model
